Caption: The metabolic pathway of NO generation. NO is generated from L-arginine to L-citrulline by the nitric oxide synthase (NOS) in some cofactors, biopterin, O2, nicotinamide-adenine dinucleotide phosphate (NADPH). Reduced levels of BH4 or l-arginine lead to uncoupling of reduced NADPH oxidation and NO synthesis, resulting in the generation of reactive oxygen species
Paper: Changes in FeNO, d-ROMs, and BH4 by Intravenous L-Arginine in Children and Its Putative Role in Asthma Treatment. Naho Yamamoto, et al. J Asthma Allergy. 2024;17(NA). PMC10961014, F1
Pathway figure: Metabolic pathway of NO generation
